ZDB-PUB-140724-10 drl.3 and primitive hematopoiesis
Organism: Danio rerio
Type: Gene Ontology causal activity model
Gene products: drll.3

Activities:
1. activity of drll.3 [PMID 25051985]
   is causally upstream of or within primitive hemopoiesis [PMID 25051985]